Curated chemical-gene interactions, Comparative Toxicogenomics Database
Organism: Eobania vermiculata

The compound results in increased activity of protein:
- CAT, GPT (PMID 1779124)

Compound: metaldehyde (MeSH C002935)
